Reaction: 3-oxo-2-(cis-2'-pentenyl)-cyclopentane-1-(3R-hydroxyoctanoyl)-CoA + 4 H(+) = trans-2-Enoyl-OPC8-CoA + H2O
Mass and charge balanced.
Compounds:
- 3-oxo-2-(cis-2'-pentenyl)-cyclopentane-1-(3R-hydroxyoctanoyl)-CoA (MNXM1106941; metacycM:CPD-11519), C39H60N7O19P3S, charge -4, SMILES CC/C=C\C[C@@H]1C(=O)CC[C@@H]1CCCCC[C@H](O)CC(=O)SCCNC(=O)CCNC(=O)[C@H](O)C(C)(C)COP(=O)([O-])OP(=O)([O-])OC[C@H]1O[C@@H](N2C=NC3=C2N=CN=C3N)[C@H](O)[C@@H]1OP(=O)([O-])[O-]
- H(+) (MNXM1; mnx:PROTON), H, charge 1, SMILES [H+]
- trans-2-Enoyl-OPC8-CoA (MNXM1363922; keggC:C16328), C39H62N7O18P3S, charge 0, SMILES CC/C=C\C[C@@H]1C(=O)CC[C@@H]1CCCCC/C=C/C(=O)SCCNC(=O)CCNC(=O)[C@H](O)C(C)(C)COP(=O)(O)OP(=O)(O)OC[C@H]1O[C@@H](N2C=NC3=C2N=CN=C3N)[C@H](O)[C@@H]1OP(=O)(O)O
- H2O (WATER; mnx:WATER), H2O, charge 0, SMILES [H]O[H]

The same reaction in each source database:
- MetaCyc: 3-oxo-2-(cis-2'-pentenyl)-cyclopentane-1-(3R-hydroxyoctanoyl)-CoA <= 3-oxo-2-(cis-2'-pentenyl)-cyclopentane-1-(E-octa-2-enoyl)-CoA + H2O
- ModelSEED: OPC8-3-hydroxyacyl-CoA = H2O + OPC8-trans-2-enoyl-CoA

Names: RXN-10697.c; RXN-10697.r; enoyl-CoA hydratase
EC numbers: 4.2.1; 4.2.1.17 (enoyl-CoA hydratase)
Source identifiers: MetaCyc RXN-10697, ModelSEED rxn21060, ModelSEED rxn37697
MetaNetX MNXR191301
